Curated chemical-gene interactions, Comparative Toxicogenomics Database
Organism: Mus musculus

The compound results in increased expression of mRNA:
- Abcb1a, Abcc3, Abcc5, Abcf1, Abhd6, Acaa1a, Acaa1b, Acat2, Acat3, Acox1, Akr1b10, Alas1, Aldh1a1, Aldh2, Aldh3a2, Aldoa, Aldob, Aldoc, Ap2m1, Apoa1, Apoc3, Aqp3, Arf1, Arl1, Arnt2, Arpp19, Arsa, Atad3a, Atg3, Atp5f1b, Atp5f1e, Atp6v0d1, Atp6v1d, B4galt1, Becn1, Bhlhe40, Bloc1s2, Bnip3, Bpgm, Bpnt1, Calr, Capg, Ca9, Carmil1, Cat, Cbr1, Cbr3, Cda, Ces1g, Ces2a, Ces2b, Ces2c, Chmp6, Cidec, Cltb, Cmpk2, Cndp2, Cog4, Comt, Copb2, Cops5, Cox6b1, Cps1, Creb3l3, Cs, Cth, Ctnnd1, Cyp1a1, Cyp2a5, Cyp2b10, Cyp2c29, Cyp2c38, Cyp2c65, Dbp, Dera, Dhfr, Dnajb6, Dppa5a, Dsc2, Dusp6, Dynlt3, Eci1, Eif2ak2, Elovl6, Ephx1, Ephx2, Etfb, Fabp1, Fabp2, Fat1, Fdft1, Fis1, Fmo5, Fos, Foxj3, G0s2, Gabarap, Gale, Gapdh, Gclc, Gclm, Gnpda1, Gpr17, Gpx4, Gsr, Gsta1, Gsta2, Gsta3, Gstm2, Gstm3, Gstp1, Gxylt1, Hat1, Hdac1, Hebp1, Hgf, Hjurp, Hook2, Hsd17b11, Hsd17b6, Hsd3b2, Hsp90aa1, Hspa1b, Insig1, Iqgap1, Iyd, Jun, Klf4, Krt8, Lamp1, Ldlr, Lipa, Ltbr, Maff, Maoa, Mapk1ip1l, Mapk3, Mbnl2, Me1, Meis2, Mlec, Mthfd1l, Mvp, Ndufb10, Net1, Nfkbib, Nherf1, Nqo1, Nr1i3, Nrap (PMID 31558096)
- Oasl1, Osgin1, Oxct1, P4hb, Pak4, Pbdc1, Pfkl, Pfn1, Pgm2, Pgrmc1, Pik3c2b, Pnkp, Polr1d, Por, Prdx1, Prkcd, Psmc4, Psmd14, Psmd8, Ptger4, Qdpr, Rab11a, Rab31, Rac1, Ralb, Rb1, Rbm6, Rplp0, Ruvbl1, S100a6, Sat1, Scp2, Sgk2, Sh3gl2, Slc11a2, Slc16a3, Slc47a1, Slc51a, Slc6a8, Slc7a11, Snx7, Socs3, Sod1, Sod2, Sqle, Sqor, Src, Srxn1, Stub1, Sult1b1, Taldo1, Tax1bp3, Tigar, Tnip1, Tor1a, Tpi1, Tsg101, Tsku, Ttc17, Tuba4a, Tubb2a, Txnrd1, Ugdh, Ugt1a5, Ugt1a6a, Ugt1a7c, UGT2B15, Ugt2b36, Vat1, Vps4a, Wipf2, Ykt6, Ywhaz, Znhit6 (PMID 31558096)
- Casp3, Gpx3 (PMID 34303901)

The compound results in decreased expression of mRNA:
- Abcc9, Ace, Acta2, Coq8a, Aldh7a1, Alox5ap, Alyref2, Apoe, Aqp1, Arhgap9, Arid4b, Arnt, Arpc3, Aspn, Ass1, Atmin, Atp1a2, Bbc3, Bgn, C1qa, C1qb, C1qc, C2cd2, Calcoco1, Canx, Cav1, Cavin2, Ccnd2, Cct5, Cct6a, Cd74, Cdk19, Cdk4, Cdkn1b, Cetn2, Chic2, Cirbp, Ckm, Clip3, Clstn1, Cnn3, Col6a2, Col6a3, Cops7a, Creld2, Cryab, Csrp1, Cybb, Cyp3a41a, Cyp3a41b, Dctpp1, Dio1, Dusp3, E2f8, Eif2s3x, Eif4g1, Elovl5, Erbb2, Erbb3, Ero1b, Evl, Fbn1, Fbxo5, Fcgr3, Fgf1, Flna, Fyn, Fzd7, Gadd45g, Gars1, Gimap4, Gimap6, Glt28d2, Glul, Gnai2, Gnmt, Golt1b, H2-Aa, H2az2, H2-T11-ps, H3c1, H3c3, Hes1, Hmgcs2, Hnrnph1, Hsd17b10, Hsp90b1, Hspb1, Hspb6, Hspd1, Htra1, Id4, Idi1, Ifitm2, Ifitm3, Igf1, Igf1r, Igfbp3, Igfbp6, Il1r1, Irf6, Itgae, Kars1, Kat2a, Kcnk1, Kif23, Klf2, Klhl21, Klhl24, Klhl9, Krt7, L1cam, Lama2, Lhfpl6, Lpin1, Lrat, Lrrc41, Lum, Lyz2, Map4k4, Mcm7, Slc75a1, Mnat1, Mob1a, Mrps2, Mta1, Mycbp2, Myl9, Mylk, Ndufs7, Ndufv2, Ndufv3, Nfil3, Nme1, Nosip, Notch1, Nucb2, Nudcd3, Nup37, Nup85, P3h3, Pafah1b3, Pdia5, Pglyrp1, Pik3cg, Plau, Polr2c, Polr3b, Ppargc1a, Ppib (PMID 31558096)
- Ppm1d, Ppp1r13b, Prkab1, Prkag2, Prkch, Prkg1, Psmd12, Ptprk, Pwp1, Pxmp2, Rap1gap, Reg1, Rela, Relb, Rfng, Rgs2, Rims1, Rnaseh2a, Rnf125, Rpia, Rraga, Scg2, Sel1l, Slc1a3, Slc27a1, Slc30a5, Slc35a3, Smad1, Smarcd2, Snrnp40, Snrpe, Spcs3, St3gal2, St6galnac2, Tcta, Tmed10, Tmem109, Tnfrsf13b, Trap1, Trim28, Trp53inp2, Tsc2, Tubb6, Vim, Wdr3, Xbp1, Yap1, Yars2, Ythdf1, Zbp1, Zfp369, Zfp395, Zg16 (PMID 31558096)
- Bcl2 (PMID 34303901)

The compound results in increased expression of protein:
- Bax, Ddit3, Hspa5, Il6, Rela (PMID 34303901)

The compound results in decreased expression of protein:
- Amh, Bcl2, Esr2, Lhcgr (PMID 34303901)

The compound results in increased cleavage of protein:
- Casp3 (PMID 34303901)

The compound results in increased phosphorylation of protein:
- Mapk8 (PMID 34303901)

The compound results in decreased activity of protein:
- Top2a (PMID 12113771)

Interactions in context:
- [Dietary Fats co-treated with 2-chloro-N-(4-chlorobiphenyl-2-yl)nicotinamide co-treated with the compound co-treated with Chlorpyrifos co-treated with thiacloprid co-treated with Thiophanate co-treated with Ziram] results in increased expression of ABCC2 mRNA (PMID 32745781)
- [Dietary Fats co-treated with 2-chloro-N-(4-chlorobiphenyl-2-yl)nicotinamide co-treated with the compound co-treated with Chlorpyrifos co-treated with thiacloprid co-treated with Thiophanate co-treated with Ziram] results in increased expression of ABCC3 mRNA (PMID 32745781)
- [Ziram co-treated with Thiophanate co-treated with the compound co-treated with Chlorpyrifos co-treated with 2-chloro-N-(4-chlorobiphenyl-2-yl)nicotinamide co-treated with thiacloprid] results in increased expression of ACOX1 mRNA (PMID 32736067)
- [alachlor co-treated with the compound co-treated with Diazinon co-treated with Endosulfan co-treated with mancozeb co-treated with Maneb] affects the phosphorylation of AKT1 protein (PMID 19883720)
- [alachlor co-treated with the compound co-treated with Diazinon co-treated with Endosulfan co-treated with mancozeb co-treated with Maneb] results in decreased expression of AKT1 protein (PMID 19883720)
- [alachlor co-treated with the compound co-treated with Diazinon co-treated with Endosulfan co-treated with mancozeb co-treated with Maneb] results in increased expression of CCND1 protein (PMID 19883720)
- [Ziram co-treated with Thiophanate co-treated with the compound co-treated with Chlorpyrifos co-treated with 2-chloro-N-(4-chlorobiphenyl-2-yl)nicotinamide co-treated with thiacloprid] results in increased expression of CD36 mRNA (PMID 32736067)
- [Ziram co-treated with Thiophanate co-treated with the compound co-treated with Chlorpyrifos co-treated with 2-chloro-N-(4-chlorobiphenyl-2-yl)nicotinamide co-treated with thiacloprid] results in increased expression of CPT1A mRNA (PMID 32736067)
- [Dietary Fats co-treated with 2-chloro-N-(4-chlorobiphenyl-2-yl)nicotinamide co-treated with the compound co-treated with Chlorpyrifos co-treated with thiacloprid co-treated with Thiophanate co-treated with Ziram] results in increased expression of CYP2B10 mRNA (PMID 32745781)
- [Ziram co-treated with Thiophanate co-treated with the compound co-treated with Chlorpyrifos co-treated with 2-chloro-N-(4-chlorobiphenyl-2-yl)nicotinamide co-treated with thiacloprid] results in increased expression of CYP2B10 mRNA (PMID 32736067)
- [Dietary Fats co-treated with 2-chloro-N-(4-chlorobiphenyl-2-yl)nicotinamide co-treated with the compound co-treated with Chlorpyrifos co-treated with thiacloprid co-treated with Thiophanate co-treated with Ziram] results in increased expression of CYP2B9 mRNA (PMID 32745781)
- [Dietary Fats co-treated with 2-chloro-N-(4-chlorobiphenyl-2-yl)nicotinamide co-treated with the compound co-treated with Chlorpyrifos co-treated with thiacloprid co-treated with Thiophanate co-treated with Ziram] results in increased expression of CYP2C29 mRNA (PMID 32745781)
- [Ziram co-treated with Thiophanate co-treated with the compound co-treated with Chlorpyrifos co-treated with 2-chloro-N-(4-chlorobiphenyl-2-yl)nicotinamide co-treated with thiacloprid] results in increased expression of CYP2C55 mRNA (PMID 32736067)
- [Ziram co-treated with Thiophanate co-treated with the compound co-treated with Chlorpyrifos co-treated with 2-chloro-N-(4-chlorobiphenyl-2-yl)nicotinamide co-treated with thiacloprid] results in increased expression of CYP3A11 mRNA (PMID 32736067)
- [Ziram co-treated with Thiophanate co-treated with the compound co-treated with Chlorpyrifos co-treated with 2-chloro-N-(4-chlorobiphenyl-2-yl)nicotinamide co-treated with thiacloprid] results in increased expression of CYP4A10 mRNA (PMID 32736067)
- [Dietary Fats co-treated with 2-chloro-N-(4-chlorobiphenyl-2-yl)nicotinamide co-treated with the compound co-treated with Chlorpyrifos co-treated with thiacloprid co-treated with Thiophanate co-treated with Ziram] results in increased expression of CYP4A14 mRNA (PMID 32745781)
- [Ziram co-treated with Thiophanate co-treated with the compound co-treated with Chlorpyrifos co-treated with 2-chloro-N-(4-chlorobiphenyl-2-yl)nicotinamide co-treated with thiacloprid] results in increased expression of CYP4A14 mRNA (PMID 32736067)
- [Dietary Fats co-treated with 2-chloro-N-(4-chlorobiphenyl-2-yl)nicotinamide co-treated with the compound co-treated with Chlorpyrifos co-treated with thiacloprid co-treated with Thiophanate co-treated with Ziram] results in increased expression of DIO1 mRNA (PMID 32745781)
- [Ziram co-treated with Thiophanate co-treated with the compound co-treated with Chlorpyrifos co-treated with 2-chloro-N-(4-chlorobiphenyl-2-yl)nicotinamide co-treated with thiacloprid] results in increased expression of ECI1 mRNA (PMID 32736067)
- [Ziram co-treated with Thiophanate co-treated with the compound co-treated with Chlorpyrifos co-treated with 2-chloro-N-(4-chlorobiphenyl-2-yl)nicotinamide co-treated with thiacloprid] results in increased expression of GFAP protein (PMID 32736067)
- [alachlor co-treated with the compound co-treated with Diazinon co-treated with Endosulfan co-treated with mancozeb co-treated with Maneb] affects the phosphorylation of GSK3B protein (PMID 19883720)
- [Dietary Fats co-treated with 2-chloro-N-(4-chlorobiphenyl-2-yl)nicotinamide co-treated with the compound co-treated with Chlorpyrifos co-treated with thiacloprid co-treated with Thiophanate co-treated with Ziram] results in increased expression of HMGCS2 mRNA (PMID 32745781)
- [Dietary Fats co-treated with 2-chloro-N-(4-chlorobiphenyl-2-yl)nicotinamide co-treated with the compound co-treated with Chlorpyrifos co-treated with thiacloprid co-treated with Thiophanate co-treated with Ziram] results in increased expression of INS1 protein (PMID 32745781)
- [alachlor co-treated with the compound co-treated with Diazinon co-treated with Endosulfan co-treated with mancozeb co-treated with Maneb] results in increased expression of MYC protein (PMID 19883720)
- NR1I3 protein affects the susceptibility to [2-chloro-N-(4-chlorobiphenyl-2-yl)nicotinamide co-treated with the compound co-treated with Chlorpyrifos co-treated with Thiophanate co-treated with thiacloprid co-treated with Ziram] (PMID 29950287)
- [Ziram co-treated with Thiophanate co-treated with the compound co-treated with Chlorpyrifos co-treated with 2-chloro-N-(4-chlorobiphenyl-2-yl)nicotinamide co-treated with thiacloprid] results in increased expression of PDGFRB protein (PMID 32736067)
- [alachlor co-treated with the compound co-treated with Diazinon co-treated with Endosulfan co-treated with mancozeb co-treated with Maneb] results in decreased expression of PTK2B protein modified form (PMID 19883720)
- [Dietary Fats co-treated with 2-chloro-N-(4-chlorobiphenyl-2-yl)nicotinamide co-treated with the compound co-treated with Chlorpyrifos co-treated with thiacloprid co-treated with Thiophanate co-treated with Ziram] results in increased expression of SERPINE1 mRNA (PMID 32745781)
- [Dietary Fats co-treated with 2-chloro-N-(4-chlorobiphenyl-2-yl)nicotinamide co-treated with the compound co-treated with Chlorpyrifos co-treated with thiacloprid co-treated with Thiophanate co-treated with Ziram] results in increased expression of SLC16A2 mRNA (PMID 32745781)
- [Dietary Fats co-treated with 2-chloro-N-(4-chlorobiphenyl-2-yl)nicotinamide co-treated with the compound co-treated with Chlorpyrifos co-treated with thiacloprid co-treated with Thiophanate co-treated with Ziram] results in increased expression of SULT1B1 mRNA (PMID 32745781)
- [2-chloro-N-(4-chlorobiphenyl-2-yl)nicotinamide co-treated with the compound co-treated with Chlorpyrifos co-treated with thiacloprid co-treated with Thiophanate co-treated with Ziram] results in increased expression of THRSP mRNA (PMID 32745781)
- [Dietary Fats co-treated with 2-chloro-N-(4-chlorobiphenyl-2-yl)nicotinamide co-treated with the compound co-treated with Chlorpyrifos co-treated with thiacloprid co-treated with Thiophanate co-treated with Ziram] results in decreased expression of THRSP mRNA (PMID 32745781)
- Dietary Fats inhibits the reaction [[2-chloro-N-(4-chlorobiphenyl-2-yl)nicotinamide co-treated with the compound co-treated with Chlorpyrifos co-treated with thiacloprid co-treated with Thiophanate co-treated with Ziram] results in increased expression of THRSP mRNA] (PMID 32745781)
- [Dietary Fats co-treated with 2-chloro-N-(4-chlorobiphenyl-2-yl)nicotinamide co-treated with the compound co-treated with Chlorpyrifos co-treated with thiacloprid co-treated with Thiophanate co-treated with Ziram] results in increased expression of UGT2B5 mRNA (PMID 32745781)

Effects on cell and tissue processes:
- [2-chloro-N-(4-chlorobiphenyl-2-yl)nicotinamide co-treated with the compound co-treated with Chlorpyrifos co-treated with thiacloprid co-treated with Thiophanate co-treated with Ziram] affects acetate metabolic process, in Feces (PMID 32745781)
- [[2-chloro-N-(4-chlorobiphenyl-2-yl)nicotinamide co-treated with the compound co-treated with Chlorpyrifos co-treated with thiacloprid co-treated with Thiophanate co-treated with Ziram] affects acetate metabolic process] which results in increased abundance of Acetates, in Feces (PMID 32745781)
- the compound results in increased apoptotic process, in Ovarian Follicle, Granulosa Cells (PMID 34303901)
- the compound results in increased apoptotic process, in Oocytes (PMID 34303901)
- [Ziram co-treated with Thiophanate co-treated with the compound co-treated with Chlorpyrifos co-treated with 2-chloro-N-(4-chlorobiphenyl-2-yl)nicotinamide co-treated with thiacloprid] results in increased cell population proliferation, in Hippocampus, Astrocytes (PMID 32736067)
- [2-chloro-N-(4-chlorobiphenyl-2-yl)nicotinamide co-treated with the compound co-treated with Chlorpyrifos co-treated with thiacloprid co-treated with Thiophanate co-treated with Ziram] affects cholesterol metabolic process, in Plasma (PMID 32745781)
- [[2-chloro-N-(4-chlorobiphenyl-2-yl)nicotinamide co-treated with the compound co-treated with Chlorpyrifos co-treated with thiacloprid co-treated with Thiophanate co-treated with Ziram] affects cholesterol metabolic process] which results in increased abundance of Cholesterol, in Plasma (PMID 32745781)
- [Dietary Fats co-treated with 2-chloro-N-(4-chlorobiphenyl-2-yl)nicotinamide co-treated with the compound co-treated with Chlorpyrifos co-treated with thiacloprid co-treated with Thiophanate co-treated with Ziram] affects cholesterol metabolic process, in Plasma (PMID 32745781)
- [[Dietary Fats co-treated with 2-chloro-N-(4-chlorobiphenyl-2-yl)nicotinamide co-treated with the compound co-treated with Chlorpyrifos co-treated with thiacloprid co-treated with Thiophanate co-treated with Ziram] affects cholesterol metabolic process] which results in increased abundance of Cholesterol, in Plasma (PMID 32745781)
- [[Dietary Fats co-treated with 2-chloro-N-(4-chlorobiphenyl-2-yl)nicotinamide co-treated with the compound co-treated with Chlorpyrifos co-treated with thiacloprid co-treated with Thiophanate co-treated with Ziram] affects cholesterol metabolic process] which results in increased abundance of Cholesterol, LDL, in Plasma (PMID 32745781)
- the compound results in increased detection of oxidative stress, in Oocytes (PMID 34303901)
- [the compound results in increased detection of oxidative stress] which results in increased abundance of Reactive Oxygen Species, in Oocytes (PMID 34303901)
- the compound results in increased DNA catabolic process, endonucleolytic, in Oocytes (PMID 34303901)
- [2-chloro-N-(4-chlorobiphenyl-2-yl)nicotinamide co-treated with the compound co-treated with Chlorpyrifos co-treated with thiacloprid co-treated with Thiophanate co-treated with Ziram] affects fatty acid metabolic process, in Feces (PMID 32745781)
- [[2-chloro-N-(4-chlorobiphenyl-2-yl)nicotinamide co-treated with the compound co-treated with Chlorpyrifos co-treated with thiacloprid co-treated with Thiophanate co-treated with Ziram] affects fatty acid metabolic process] which affects the abundance of Fatty Acids, in Feces (PMID 32745781)
- [2-chloro-N-(4-chlorobiphenyl-2-yl)nicotinamide co-treated with the compound co-treated with Chlorpyrifos co-treated with thiacloprid co-treated with Thiophanate co-treated with Ziram] affects glucose metabolic process, in Feces (PMID 32745781)
- [[2-chloro-N-(4-chlorobiphenyl-2-yl)nicotinamide co-treated with the compound co-treated with Chlorpyrifos co-treated with thiacloprid co-treated with Thiophanate co-treated with Ziram] affects glucose metabolic process] which results in increased abundance of Glucose, in Feces (PMID 32745781)
- [Ziram co-treated with Thiophanate co-treated with the compound co-treated with Chlorpyrifos co-treated with 2-chloro-N-(4-chlorobiphenyl-2-yl)nicotinamide co-treated with thiacloprid] results in decreased locomotion involved in locomotory behavior (PMID 32736067)
- the compound results in increased mitochondrial depolarization, in Granulosa Cells, Mitochondria (PMID 34303901)
- the compound affects mitochondrion localization, in Granulosa Cells, Mitochondria (PMID 34303901)
- the compound results in decreased mitochondrion organization, in Granulosa Cells, Mitochondria (PMID 34303901)
- [the compound affects ovarian follicle development] which results in increased ovarian follicle atresia, in Ovarian Follicle (PMID 34303901)
- the compound results in increased ovarian follicle atresia, in Ovarian Follicle (PMID 34303901)
- the compound affects ovarian follicle development, in Ovarian Follicle (PMID 34303901)
- [Ziram co-treated with Thiophanate co-treated with the compound co-treated with Chlorpyrifos co-treated with 2-chloro-N-(4-chlorobiphenyl-2-yl)nicotinamide co-treated with thiacloprid] affects social behavior (PMID 32736067)
- the compound results in decreased succinate dehydrogenase activity, in Liver (PMID 10561079)
- [2-chloro-N-(4-chlorobiphenyl-2-yl)nicotinamide co-treated with the compound co-treated with Chlorpyrifos co-treated with thiacloprid co-treated with Thiophanate co-treated with Ziram] affects succinate metabolic process, in Feces (PMID 32745781)
- [[2-chloro-N-(4-chlorobiphenyl-2-yl)nicotinamide co-treated with the compound co-treated with Chlorpyrifos co-treated with thiacloprid co-treated with Thiophanate co-treated with Ziram] affects succinate metabolic process] which results in decreased abundance of Succinic Acid, in Feces (PMID 32745781)
- [2-chloro-N-(4-chlorobiphenyl-2-yl)nicotinamide co-treated with the compound co-treated with Chlorpyrifos co-treated with thiacloprid co-treated with Thiophanate co-treated with Ziram] affects urea metabolic process, in Urine (PMID 32745781)
- [[2-chloro-N-(4-chlorobiphenyl-2-yl)nicotinamide co-treated with the compound co-treated with Chlorpyrifos co-treated with thiacloprid co-treated with Thiophanate co-treated with Ziram] affects urea metabolic process] which affects the abundance of Urea, in Urine (PMID 32745781)
- [Dietary Fats co-treated with 2-chloro-N-(4-chlorobiphenyl-2-yl)nicotinamide co-treated with the compound co-treated with Chlorpyrifos co-treated with thiacloprid co-treated with Thiophanate co-treated with Ziram] results in increased white fat cell differentiation, in Epididymis (PMID 32745781)
- [Dietary Fats co-treated with 2-chloro-N-(4-chlorobiphenyl-2-yl)nicotinamide co-treated with the compound co-treated with Chlorpyrifos co-treated with thiacloprid co-treated with Thiophanate co-treated with Ziram] results in increased white fat cell differentiation, in Subcutaneous Fat (PMID 32745781)

Compound: Captan (MeSH D002215)
